irf7 (ZFIN:ZDB-GENE-040426-1518)
GO-CAM causal activity model. Organism: Danio rerio.

Annotated activities:
- irf7 acts causally upstream of or within negative regulation of hematopoietic stem cell differentiation [genetic interaction: PMID 24165894]
- irf7 acts causally upstream of or within response to virus [direct assay: PMID 27496972]
- irf7 acts causally upstream of or within regulation of T cell differentiation [genetic interaction: PMID 24165894]
- irf7 has transcription cis-regulatory region binding [genetic interaction: PMID 27496972]